UDP-N-acetyl-D-galactosamine biosynthesis III (MetaCyc pathway; reactions matched in BKMS-react)

- glucose-6-phosphate isomerase (EC 5.3.1.9) [Homo sapiens GPI; Mus musculus Gpi; Saccharomyces cerevisiae S288C PGI1; Escherichia coli K-12 pgi; Arabidopsis thaliana PGI1, PGIC; Bacillus subtilis subsp. subtilis str. 168 pgi]: alpha-D-glucose 6-phosphate = beta-D-fructofuranose 6-phosphate
   note: reversible; natural substrates
   ids: KEGG R02740; MetaCyc PGLUCISOM-RXN; BRENDA BR240
- glutamine-fructose-6-phosphate transaminase (isomerizing) (EC 2.6.1.16) [Homo sapiens GFPT1, GFPT2; Mus musculus Gfpt1, Gfpt2; Saccharomyces cerevisiae S288C GFA1, YMR084W; Escherichia coli K-12 glmS; Arabidopsis thaliana GFAT1; Bacillus subtilis subsp. subtilis str. 168 glmS]: L-glutamine + D-fructose 6-phosphate = L-glutamate + D-glucosamine 6-phosphate
   note: natural substrates
   ids: KEGG R00768; MetaCyc L-GLN-FRUCT-6-P-AMINOTRANS-RXN; SABIO-RK 33; BRENDA BR47674
- UDP-N-acetylglucosamine diphosphorylase (EC 2.7.7.23) [Homo sapiens UAP1; Mus musculus Uap1; Saccharomyces cerevisiae S288C QRI1; Escherichia coli K-12 glmU; Arabidopsis thaliana GLCNAC1PUT1, GLCNAC1PUT2; Bacillus subtilis subsp. subtilis str. 168 glmU]; UDP-N-acetylgalactosamine diphosphorylase (EC 2.7.7.83) [Homo sapiens UAP1; Mus musculus Uap1; Arabidopsis thaliana GLCNAC1PUT1, GLCNAC1PUT2]: UTP + N-acetyl-alpha-D-galactosamine 1-phosphate = diphosphate + UDP-N-acetyl-alpha-D-galactosamine
   note: natural substrates
   ids: MetaCyc RXN-13760; SABIO-RK 13346; BRENDA BR50312,BS424299
- galactosamine-1-phosphate N-acetyltransferase (EC 2.3.1.276): acetyl-CoA + alpha-D-galactosamine 1-phosphate = CoA + N-acetyl-alpha-D-galactosamine 1-phosphate
   note: natural substrates
   ids: MetaCyc RXN-19880; BRENDA BR50867
- D-glucosamine-6-phosphate 4-epimerase (EC 5.1.3.42): D-glucosamine 6-phosphate = D-galactosamine 6-phosphate
   note: natural substrates
   ids: MetaCyc RXN-19878; BRENDA BR52553
- phosphogalactosamine mutase (EC 5.4.2.13): D-galactosamine 6-phosphate = alpha-D-galactosamine-1-phosphate
   note: natural substrates
   ids: MetaCyc RXN-19879; BRENDA BR52554
Gene names in square brackets are Swiss-Prot proteins with that EC number.